# NAA20, N(alpha)-acetyltransferase 20, NatB catalytic subunit (Homo sapiens)

Lipid-related gene in the LIPID MAPS Proteome Database (LMP000968). Gene ID 51126. UniProt P61599, A8MZB2.

Synonyms: NAT3; NAT3P; NAT5; NAT5P; dJ1002M8.1
Map Location: 20p11.23
EC Number: 2.3.1.88
Summary: NAT5 is a component of N-acetyltransferase complex B (NatB). Human NatB performs cotranslational N(alpha)-terminal acetylation of methionine residues when they are followed by asparagine (Starheim et al., 2008 [PubMed 18570629]).[supplied by OMIM, Apr 2009]
Catalytic Activity: Acetyl-CoA + peptide = N(alpha)-acetylpeptide + CoA.
Function: Catalytic subunit of the NatB complex which catalyzes acetylation of the N-terminal methionine residues of peptides beginning with Met-Asp, Met-Glu, Met-Asn and Met-Gln. Proteins with cell cycle functions are overrepresented in the pool of NatB substrates. Required for maintaining the structure and function of actomyosin fibers and for proper cellular migration.
Similarity: Belongs to the acetyltransferase family. ARD1 subfamily.
Similarity: Contains 1 N-acetyltransferase domain.
Subcellular Location: Cytoplasm . Nucleus .
Subunit: Component of the N-terminal acetyltransferase B (NatB) complex which is composed of NAA20 and NAA25.
GO function: peptide alpha-N-acetyltransferase activity (IEA)
GO component: cytoplasm (IEA); intracellular (IDA); nucleus (IEA)
Domains: Acyl-CoA N-acyltransferase; GNAT domain